daclatasvir
Mus musculus, Comparative Toxicogenomics Database, MeSH C549273

Effects on cell and tissue processes:
- daclatasvir results in decreased cell growth, in Hepatocytes, Cell Line, Tumor (PMID 39418845)
- lenvatinib promotes the reaction [daclatasvir results in decreased cell growth], in Hepatocytes, Cell Line, Tumor (PMID 39418845)
